Organism: Salmonella heidelberg (strain SL476)

Member: N-acetylmuramic acid 6-phosphate etherase, gene murQ (SeHA_C2837), UniProt B4TDE5, EC 4.2.1.126
  N-acetyl-D-muramate 6-phosphate + H2O = N-acetyl-D-glucosamine 6-phosphate + (R)-lactate [RHEA:26410]
  Function: Specifically catalyzes the cleavage of the D-lactyl ether substituent of MurNAc 6-phosphate, producing GlcNAc 6-phosphate and D-lactate. Together with AnmK, is also required for the utilization of anhydro-N-acetylmuramic acid (anhMurNAc) either imported from the medium or derived from its own cell wall murein, and thus plays a role in cell wall recycling.
  Evidence for the pathway: by sequence model

Pathway: N-acetylmuramate degradation (amino-sugar metabolism) in Salmonella heidelberg (strain SL476).
